Type: chemical
Organism: Homo sapiens

Targets:
1. [this chemical] down-regulates HTR1D by chemical inhibition. Other

Regulator: 192927-92-7
Identifier: CID:11957576